TWIST1 (twist homolog 1 (Drosophila))
Signalling relations curated in SPIKE. Organism: Homo sapiens.

- Downstream: TWIST1 inhibits (-) TIMP1 by transcription regulation [Okamura 2009, PMID 19513566]
- Downstream: TWIST1 inhibits (-) CDH1 by transcription regulation [Vesuna 2008, PMID 18062917]
- Downstream: TWIST1 inhibits (-) RELA [Sosic 2003, PMID 12553906]
- Downstream: TWIST1 activates (+) AKT2 by transcription regulation [Cheng 2007, PMID 17332325]
- Downstream: TWIST1 regulates (effect not stated) VEGFA by transcription regulation [Mironchik 2005, PMID 16322226]
- Downstream: TWIST1 regulates (effect not stated) MDM2 by transcription regulation [Stasinopoulos 2005, PMID 15545268]
- Downstream: TWIST1 regulates (effect not stated) GLI1 by transcription regulation [Villavicencio 2002, PMID 11948912]
- Downstream: TWIST1 regulates (effect not stated) TIMP1 by transcription regulation [Okamura 2009, PMID 19513566]
- Downstream: TWIST1 regulates (effect not stated) YBX1 by transcription regulation [Shiota 2008, PMID 18172301]
- Downstream: TWIST1 regulates (effect not stated) CDKN1A by transcription regulation [Stasinopoulos 2005, PMID 15545268]
- Downstream: TWIST1 regulates (effect not stated) CDKN2A by transcription regulation [Kwok 2007, PMID 17690110]
- Downstream: TWIST1 regulates (effect not stated) CLDN7 by transcription regulation [Mironchik 2005, PMID 16322226]
- Downstream: TWIST1 regulates (effect not stated) CDH1 by transcription regulation [Vesuna 2008, PMID 18062917]
- Downstream: TWIST1 regulates (effect not stated) AKT2 by transcription regulation [Cheng 2007, PMID 17332325]
- Interacts with: TCF3 [PMID 10749989]; RELA [PMID 12553906]; EP300 [PMID 10025406]; KAT2B [PMID 10025406]; HOXA5 [PMID 15545268]; PDCD4 [PMID 19318582]; MEF2A [PMID 8633239]; TP53 [PMID 18504427]; NDRG1 (IP) [PMID 17220478]; PPARGC1A [PMID 15030764]